Aroclors (part 2 of 3)
Gadus morhua, Comparative Toxicogenomics Database, MeSH D001140

- [Aroclors co-treated with Hydrocarbons, Chlorinated co-treated with Hexachlorocyclohexane co-treated with Toxaphene co-treated with Chlordan] results in decreased expression of FNBP4 mRNA (PMID 37528559)
- [Aroclors co-treated with Hydrocarbons, Chlorinated co-treated with Hexachlorocyclohexane co-treated with Toxaphene co-treated with Chlordan] results in decreased expression of FTCD mRNA (PMID 37528559)
- [Aroclors co-treated with Hydrocarbons, Chlorinated co-treated with Hexachlorocyclohexane co-treated with Toxaphene co-treated with Chlordan] results in increased expression of FYCO1A mRNA (PMID 37528559)
- [Aroclors co-treated with Hydrocarbons, Chlorinated co-treated with Hexachlorocyclohexane co-treated with Toxaphene co-treated with Chlordan] results in increased expression of G3BP1 mRNA (PMID 37528559)
- [Aroclors co-treated with Hydrocarbons, Chlorinated co-treated with Hexachlorocyclohexane co-treated with Toxaphene co-treated with Chlordan] results in decreased expression of GALT mRNA (PMID 37528559)
- [Aroclors co-treated with Hydrocarbons, Chlorinated co-treated with Hexachlorocyclohexane co-treated with Toxaphene co-treated with Chlordan] results in decreased expression of GAMT mRNA (PMID 37528559)
- [Aroclors co-treated with Hydrocarbons, Chlorinated co-treated with Hexachlorocyclohexane co-treated with Toxaphene co-treated with Chlordan] results in increased expression of GCLC mRNA (PMID 37528559)
- [Aroclors co-treated with Hydrocarbons, Chlorinated co-treated with Hexachlorocyclohexane co-treated with Toxaphene co-treated with Chlordan] results in increased expression of GCN1 mRNA (PMID 37528559)
- [Aroclors co-treated with Hydrocarbons, Chlorinated co-treated with Hexachlorocyclohexane co-treated with Toxaphene co-treated with Chlordan] results in increased expression of GDI1 mRNA (PMID 37528559)
- [Aroclors co-treated with Hydrocarbons, Chlorinated co-treated with Hexachlorocyclohexane co-treated with Toxaphene co-treated with Chlordan] results in increased expression of GDPD1 mRNA (PMID 37528559)
- [Aroclors co-treated with Hydrocarbons, Chlorinated co-treated with Hexachlorocyclohexane co-treated with Toxaphene co-treated with Chlordan] results in increased expression of GFPT1 mRNA (PMID 37528559)
- [Aroclors co-treated with Hydrocarbons, Chlorinated co-treated with Hexachlorocyclohexane co-treated with Toxaphene co-treated with Chlordan] results in decreased expression of GKUP mRNA (PMID 37528559)
- [Aroclors co-treated with Hydrocarbons, Chlorinated co-treated with Hexachlorocyclohexane co-treated with Toxaphene co-treated with Chlordan] results in increased expression of GNPAT mRNA (PMID 37528559)
- [Aroclors co-treated with Hydrocarbons, Chlorinated co-treated with Hexachlorocyclohexane co-treated with Toxaphene co-treated with Chlordan] results in increased expression of GNSA mRNA (PMID 37528559)
- [Aroclors co-treated with Hydrocarbons, Chlorinated co-treated with Hexachlorocyclohexane co-treated with Toxaphene co-treated with Chlordan] results in increased expression of GNSB mRNA (PMID 37528559)
- [Aroclors co-treated with Hydrocarbons, Chlorinated co-treated with Hexachlorocyclohexane co-treated with Toxaphene co-treated with Chlordan] results in increased expression of GOLGA2 mRNA (PMID 37528559)
- [Aroclors co-treated with Hydrocarbons, Chlorinated co-treated with Hexachlorocyclohexane co-treated with Toxaphene co-treated with Chlordan] results in increased expression of GORASP1 mRNA (PMID 37528559)
- [Aroclors co-treated with Hydrocarbons, Chlorinated co-treated with Hexachlorocyclohexane co-treated with Toxaphene co-treated with Chlordan] results in decreased expression of GRAMD1C mRNA (PMID 37528559)
- [Aroclors co-treated with Hydrocarbons, Chlorinated co-treated with Hexachlorocyclohexane co-treated with Toxaphene co-treated with Chlordan] results in increased expression of GSPT1L mRNA (PMID 37528559)
- [Aroclors co-treated with Hydrocarbons, Chlorinated co-treated with Hexachlorocyclohexane co-treated with Toxaphene co-treated with Chlordan] results in decreased expression of GTF2B mRNA (PMID 37528559)
- [Aroclors co-treated with Hydrocarbons, Chlorinated co-treated with Hexachlorocyclohexane co-treated with Toxaphene co-treated with Chlordan] results in increased expression of HDAC1 mRNA (PMID 37528559)
- [Aroclors co-treated with Hydrocarbons, Chlorinated co-treated with Hexachlorocyclohexane co-treated with Toxaphene co-treated with Chlordan] results in decreased expression of HDHD2 mRNA (PMID 37528559)
- [Aroclors co-treated with Hydrocarbons, Chlorinated co-treated with Hexachlorocyclohexane co-treated with Toxaphene co-treated with Chlordan] results in increased expression of HEATR1 mRNA (PMID 37528559)
- [Aroclors co-treated with Hydrocarbons, Chlorinated co-treated with Hexachlorocyclohexane co-treated with Toxaphene co-treated with Chlordan] results in increased expression of HERPUD1 mRNA (PMID 37528559)
- [Aroclors co-treated with Hydrocarbons, Chlorinated co-treated with Hexachlorocyclohexane co-treated with Toxaphene co-treated with Chlordan] results in increased expression of HMGCS1 mRNA (PMID 37528559)
- [Aroclors co-treated with Hydrocarbons, Chlorinated co-treated with Hexachlorocyclohexane co-treated with Toxaphene co-treated with Chlordan] results in decreased expression of HSD17B14 mRNA (PMID 37528559)
- [Aroclors co-treated with Hydrocarbons, Chlorinated co-treated with Hexachlorocyclohexane co-treated with Toxaphene co-treated with Chlordan] results in increased expression of HSPA5 mRNA (PMID 37528559)
- [Aroclors co-treated with Hydrocarbons, Chlorinated co-treated with Hexachlorocyclohexane co-treated with Toxaphene co-treated with Chlordan] results in increased expression of HSPA9 mRNA (PMID 37528559)
- [Aroclors co-treated with Hydrocarbons, Chlorinated co-treated with Hexachlorocyclohexane co-treated with Toxaphene co-treated with Chlordan] results in decreased expression of HSPB7 mRNA (PMID 37528559)
- [Aroclors co-treated with Hydrocarbons, Chlorinated co-treated with Hexachlorocyclohexane co-treated with Toxaphene co-treated with Chlordan] results in increased expression of HSPD1 mRNA (PMID 37528559)
- [Aroclors co-treated with Hydrocarbons, Chlorinated co-treated with Hexachlorocyclohexane co-treated with Toxaphene co-treated with Chlordan] results in increased expression of HYOU1 mRNA (PMID 37528559)
- [Aroclors co-treated with Hydrocarbons, Chlorinated co-treated with Hexachlorocyclohexane co-treated with Toxaphene co-treated with Chlordan] results in increased expression of IARS1 mRNA (PMID 37528559)
- [Aroclors co-treated with Hydrocarbons, Chlorinated co-treated with Hexachlorocyclohexane co-treated with Toxaphene co-treated with Chlordan] results in increased expression of IFI30A mRNA (PMID 37528559)
- [Aroclors co-treated with Hydrocarbons, Chlorinated co-treated with Hexachlorocyclohexane co-treated with Toxaphene co-treated with Chlordan] results in decreased expression of IKBKB mRNA (PMID 37528559)
- [Aroclors co-treated with Hydrocarbons, Chlorinated co-treated with Hexachlorocyclohexane co-treated with Toxaphene co-treated with Chlordan] results in decreased expression of ILKAP mRNA (PMID 37528559)
- [Aroclors co-treated with Hydrocarbons, Chlorinated co-treated with Hexachlorocyclohexane co-treated with Toxaphene co-treated with Chlordan] results in increased expression of IMPDH1B mRNA (PMID 37528559)
- [Aroclors co-treated with Hydrocarbons, Chlorinated co-treated with Hexachlorocyclohexane co-treated with Toxaphene co-treated with Chlordan] results in decreased expression of INPP5B mRNA (PMID 37528559)
- [Aroclors co-treated with Hydrocarbons, Chlorinated co-treated with Hexachlorocyclohexane co-treated with Toxaphene co-treated with Chlordan] results in decreased expression of INTS3 mRNA (PMID 37528559)
- [Aroclors co-treated with Hydrocarbons, Chlorinated co-treated with Hexachlorocyclohexane co-treated with Toxaphene co-treated with Chlordan] results in increased expression of IPO4 mRNA (PMID 37528559)
- [Aroclors co-treated with Hydrocarbons, Chlorinated co-treated with Hexachlorocyclohexane co-treated with Toxaphene co-treated with Chlordan] results in decreased expression of ITFG2 mRNA (PMID 37528559)
- [Aroclors co-treated with Hydrocarbons, Chlorinated co-treated with Hexachlorocyclohexane co-treated with Toxaphene co-treated with Chlordan] results in decreased expression of ITK mRNA (PMID 37528559)
- [Aroclors co-treated with Hydrocarbons, Chlorinated co-treated with Hexachlorocyclohexane co-treated with Toxaphene co-treated with Chlordan] results in increased expression of ITPKA mRNA (PMID 37528559)
- [Aroclors co-treated with Hydrocarbons, Chlorinated co-treated with Hexachlorocyclohexane co-treated with Toxaphene co-treated with Chlordan] results in decreased expression of KHDC4 mRNA (PMID 37528559)
- [Aroclors co-treated with Hydrocarbons, Chlorinated co-treated with Hexachlorocyclohexane co-treated with Toxaphene co-treated with Chlordan] results in decreased expression of KIF7 mRNA (PMID 37528559)
- [Aroclors co-treated with Hydrocarbons, Chlorinated co-treated with Hexachlorocyclohexane co-treated with Toxaphene co-treated with Chlordan] results in increased expression of KPNB1 mRNA (PMID 37528559)
- [Aroclors co-treated with Hydrocarbons, Chlorinated co-treated with Hexachlorocyclohexane co-treated with Toxaphene co-treated with Chlordan] results in increased expression of LARS1B mRNA (PMID 37528559)
- [Aroclors co-treated with Hydrocarbons, Chlorinated co-treated with Hexachlorocyclohexane co-treated with Toxaphene co-treated with Chlordan] results in decreased expression of LCK mRNA (PMID 37528559)
- [Aroclors co-treated with Hydrocarbons, Chlorinated co-treated with Hexachlorocyclohexane co-treated with Toxaphene co-treated with Chlordan] results in decreased expression of LDHD mRNA (PMID 37528559)
- [Aroclors co-treated with Hydrocarbons, Chlorinated co-treated with Hexachlorocyclohexane co-treated with Toxaphene co-treated with Chlordan] results in decreased expression of LEPR mRNA (PMID 37528559)
- [Aroclors co-treated with Hydrocarbons, Chlorinated co-treated with Hexachlorocyclohexane co-treated with Toxaphene co-treated with Chlordan] results in increased expression of LIPEB mRNA (PMID 37528559)
- [Aroclors co-treated with Hydrocarbons, Chlorinated co-treated with Hexachlorocyclohexane co-treated with Toxaphene co-treated with Chlordan] results in increased expression of LMNB2 mRNA (PMID 37528559)
- [Aroclors co-treated with Hydrocarbons, Chlorinated co-treated with Hexachlorocyclohexane co-treated with Toxaphene co-treated with Chlordan] results in increased expression of LRPAP1 mRNA (PMID 37528559)
- [Aroclors co-treated with Hydrocarbons, Chlorinated co-treated with Hexachlorocyclohexane co-treated with Toxaphene co-treated with Chlordan] results in decreased expression of LRR1 mRNA (PMID 37528559)
- [Aroclors co-treated with Hydrocarbons, Chlorinated co-treated with Hexachlorocyclohexane co-treated with Toxaphene co-treated with Chlordan] results in decreased expression of MAN2C1 mRNA (PMID 37528559)
- [Aroclors co-treated with Hydrocarbons, Chlorinated co-treated with Hexachlorocyclohexane co-treated with Toxaphene co-treated with Chlordan] results in increased expression of MANF mRNA (PMID 37528559)
- [Aroclors co-treated with Hydrocarbons, Chlorinated co-treated with Hexachlorocyclohexane co-treated with Toxaphene co-treated with Chlordan] results in increased expression of MARS1 mRNA (PMID 37528559)
- [Aroclors co-treated with Hydrocarbons, Chlorinated co-treated with Hexachlorocyclohexane co-treated with Toxaphene co-treated with Chlordan] results in increased expression of MDH1AB mRNA (PMID 37528559)
- [Aroclors co-treated with Hydrocarbons, Chlorinated co-treated with Hexachlorocyclohexane co-treated with Toxaphene co-treated with Chlordan] results in increased expression of ME2 mRNA (PMID 37528559)
- [Aroclors co-treated with Hydrocarbons, Chlorinated co-treated with Hexachlorocyclohexane co-treated with Toxaphene co-treated with Chlordan] results in increased expression of MECR mRNA (PMID 37528559)
- [Aroclors co-treated with Hydrocarbons, Chlorinated co-treated with Hexachlorocyclohexane co-treated with Toxaphene co-treated with Chlordan] results in decreased expression of METTL14 mRNA (PMID 37528559)
- [Aroclors co-treated with Hydrocarbons, Chlorinated co-treated with Hexachlorocyclohexane co-treated with Toxaphene co-treated with Chlordan] results in decreased expression of MIA2 mRNA (PMID 37528559)
- [Aroclors co-treated with Hydrocarbons, Chlorinated co-treated with Hexachlorocyclohexane co-treated with Toxaphene co-treated with Chlordan] results in increased expression of MLEC mRNA (PMID 37528559)
- [Aroclors co-treated with Hydrocarbons, Chlorinated co-treated with Hexachlorocyclohexane co-treated with Toxaphene co-treated with Chlordan] results in increased expression of MOB1A mRNA (PMID 37528559)
- [Aroclors co-treated with Hydrocarbons, Chlorinated co-treated with Hexachlorocyclohexane co-treated with Toxaphene co-treated with Chlordan] results in increased expression of MPHOSPH10 mRNA (PMID 37528559)
- [Aroclors co-treated with Hydrocarbons, Chlorinated co-treated with Hexachlorocyclohexane co-treated with Toxaphene co-treated with Chlordan] results in increased expression of MRPL12 mRNA (PMID 37528559)
- [Aroclors co-treated with Hydrocarbons, Chlorinated co-treated with Hexachlorocyclohexane co-treated with Toxaphene co-treated with Chlordan] results in decreased expression of MRS2 mRNA (PMID 37528559)
- [Aroclors co-treated with Hydrocarbons, Chlorinated co-treated with Hexachlorocyclohexane co-treated with Toxaphene co-treated with Chlordan] results in increased expression of MTDH mRNA (PMID 37528559)
- [Aroclors co-treated with Hydrocarbons, Chlorinated co-treated with Hexachlorocyclohexane co-treated with Toxaphene co-treated with Chlordan] results in decreased expression of MTHFSD mRNA (PMID 37528559)
- [Aroclors co-treated with Hydrocarbons, Chlorinated co-treated with Hexachlorocyclohexane co-treated with Toxaphene co-treated with Chlordan] results in increased expression of MTR mRNA (PMID 37528559)
- [Aroclors co-treated with Hydrocarbons, Chlorinated co-treated with Hexachlorocyclohexane co-treated with Toxaphene co-treated with Chlordan] results in increased expression of MYBBP1A mRNA (PMID 37528559)
- [Aroclors co-treated with Hydrocarbons, Chlorinated co-treated with Hexachlorocyclohexane co-treated with Toxaphene co-treated with Chlordan] results in decreased expression of MYOG mRNA (PMID 37528559)
- [Aroclors co-treated with Hydrocarbons, Chlorinated co-treated with Hexachlorocyclohexane co-treated with Toxaphene co-treated with Chlordan] results in increased expression of NAPSA mRNA (PMID 37528559)
- [Aroclors co-treated with Hydrocarbons, Chlorinated co-treated with Hexachlorocyclohexane co-treated with Toxaphene co-treated with Chlordan] results in increased expression of NAT10 mRNA (PMID 37528559)
- [Aroclors co-treated with Hydrocarbons, Chlorinated co-treated with Hexachlorocyclohexane co-treated with Toxaphene co-treated with Chlordan] results in increased expression of NEU1 mRNA (PMID 37528559)
- [Aroclors co-treated with Hydrocarbons, Chlorinated co-treated with Hexachlorocyclohexane co-treated with Toxaphene co-treated with Chlordan] results in increased expression of NIFK mRNA (PMID 37528559)
- [Aroclors co-treated with Hydrocarbons, Chlorinated co-treated with Hexachlorocyclohexane co-treated with Toxaphene co-treated with Chlordan] results in decreased expression of NIT1 mRNA (PMID 37528559)
- [Aroclors co-treated with Hydrocarbons, Chlorinated co-treated with Hexachlorocyclohexane co-treated with Toxaphene co-treated with Chlordan] results in increased expression of NLE1 mRNA (PMID 37528559)
- [Aroclors co-treated with Hydrocarbons, Chlorinated co-treated with Hexachlorocyclohexane co-treated with Toxaphene co-treated with Chlordan] results in increased expression of NOC3L mRNA (PMID 37528559)
- [Aroclors co-treated with Hydrocarbons, Chlorinated co-treated with Hexachlorocyclohexane co-treated with Toxaphene co-treated with Chlordan] results in increased expression of NOD1 mRNA (PMID 37528559)
- [Aroclors co-treated with Hydrocarbons, Chlorinated co-treated with Hexachlorocyclohexane co-treated with Toxaphene co-treated with Chlordan] results in increased expression of NOP2 mRNA (PMID 37528559)
- [Aroclors co-treated with Hydrocarbons, Chlorinated co-treated with Hexachlorocyclohexane co-treated with Toxaphene co-treated with Chlordan] results in increased expression of NPC2 mRNA (PMID 37528559)
- [Aroclors co-treated with Hydrocarbons, Chlorinated co-treated with Hexachlorocyclohexane co-treated with Toxaphene co-treated with Chlordan] results in increased expression of NPM3 mRNA (PMID 37528559)
- [Aroclors co-treated with Hydrocarbons, Chlorinated co-treated with Hexachlorocyclohexane co-treated with Toxaphene co-treated with Chlordan] results in decreased expression of NR1H4 mRNA (PMID 37528559)
- [Aroclors co-treated with Hydrocarbons, Chlorinated co-treated with Hexachlorocyclohexane co-treated with Toxaphene co-treated with Chlordan] results in decreased expression of NT5C2B mRNA (PMID 37528559)
- [Aroclors co-treated with Hydrocarbons, Chlorinated co-treated with Hexachlorocyclohexane co-treated with Toxaphene co-treated with Chlordan] results in decreased expression of NT5DC2 mRNA (PMID 37528559)
- [Aroclors co-treated with Hydrocarbons, Chlorinated co-treated with Hexachlorocyclohexane co-treated with Toxaphene co-treated with Chlordan] results in increased expression of NUP205 mRNA (PMID 37528559)
- [Aroclors co-treated with Hydrocarbons, Chlorinated co-treated with Hexachlorocyclohexane co-treated with Toxaphene co-treated with Chlordan] results in decreased expression of OGT.1 mRNA (PMID 37528559)
- [Aroclors co-treated with Hydrocarbons, Chlorinated co-treated with Hexachlorocyclohexane co-treated with Toxaphene co-treated with Chlordan] results in increased expression of OPA1 mRNA (PMID 37528559)
- [Aroclors co-treated with Hydrocarbons, Chlorinated co-treated with Hexachlorocyclohexane co-treated with Toxaphene co-treated with Chlordan] results in increased expression of OSTM1 mRNA (PMID 37528559)
- [Aroclors co-treated with Hydrocarbons, Chlorinated co-treated with Hexachlorocyclohexane co-treated with Toxaphene co-treated with Chlordan] results in decreased expression of OTOR mRNA (PMID 37528559)
- [Aroclors co-treated with Hydrocarbons, Chlorinated co-treated with Hexachlorocyclohexane co-treated with Toxaphene co-treated with Chlordan] results in increased expression of OTUD6B mRNA (PMID 37528559)
- [Aroclors co-treated with Hydrocarbons, Chlorinated co-treated with Hexachlorocyclohexane co-treated with Toxaphene co-treated with Chlordan] results in increased expression of PA2G4B mRNA (PMID 37528559)
- [Aroclors co-treated with Hydrocarbons, Chlorinated co-treated with Hexachlorocyclohexane co-treated with Toxaphene co-treated with Chlordan] results in increased expression of PAPSS1 mRNA (PMID 37528559)
- [Aroclors co-treated with Hydrocarbons, Chlorinated co-treated with Hexachlorocyclohexane co-treated with Toxaphene co-treated with Chlordan] results in increased expression of PCNA mRNA (PMID 37528559)
- [Aroclors co-treated with Hydrocarbons, Chlorinated co-treated with Hexachlorocyclohexane co-treated with Toxaphene co-treated with Chlordan] results in increased expression of PDIA3 mRNA (PMID 37528559)
- [Aroclors co-treated with Hydrocarbons, Chlorinated co-treated with Hexachlorocyclohexane co-treated with Toxaphene co-treated with Chlordan] results in increased expression of PDIA4 mRNA (PMID 37528559)
- [Aroclors co-treated with Hydrocarbons, Chlorinated co-treated with Hexachlorocyclohexane co-treated with Toxaphene co-treated with Chlordan] results in increased expression of PDIA6 mRNA (PMID 37528559)
- [Aroclors co-treated with Hydrocarbons, Chlorinated co-treated with Hexachlorocyclohexane co-treated with Toxaphene co-treated with Chlordan] results in decreased expression of PDPR mRNA (PMID 37528559)
- [Aroclors co-treated with Hydrocarbons, Chlorinated co-treated with Hexachlorocyclohexane co-treated with Toxaphene co-treated with Chlordan] results in increased expression of PEA15 mRNA (PMID 37528559)
- [Aroclors co-treated with Hydrocarbons, Chlorinated co-treated with Hexachlorocyclohexane co-treated with Toxaphene co-treated with Chlordan] results in increased expression of PHACTR2 mRNA (PMID 37528559)
- [Aroclors co-treated with Hydrocarbons, Chlorinated co-treated with Hexachlorocyclohexane co-treated with Toxaphene co-treated with Chlordan] results in increased expression of PIGU mRNA (PMID 37528559)
- [Aroclors co-treated with Hydrocarbons, Chlorinated co-treated with Hexachlorocyclohexane co-treated with Toxaphene co-treated with Chlordan] results in decreased expression of PLA2G6 mRNA (PMID 37528559)
- [Aroclors co-treated with Hydrocarbons, Chlorinated co-treated with Hexachlorocyclohexane co-treated with Toxaphene co-treated with Chlordan] results in decreased expression of PLCE1 mRNA (PMID 37528559)
- [Aroclors co-treated with Hydrocarbons, Chlorinated co-treated with Hexachlorocyclohexane co-treated with Toxaphene co-treated with Chlordan] results in increased expression of PLD2 mRNA (PMID 37528559)
- [Aroclors co-treated with Hydrocarbons, Chlorinated co-treated with Hexachlorocyclohexane co-treated with Toxaphene co-treated with Chlordan] results in increased expression of PLK3 mRNA (PMID 37528559)
- [Aroclors co-treated with Hydrocarbons, Chlorinated co-treated with Hexachlorocyclohexane co-treated with Toxaphene co-treated with Chlordan] results in increased expression of PMPCA mRNA (PMID 37528559)
- [Aroclors co-treated with Hydrocarbons, Chlorinated co-treated with Hexachlorocyclohexane co-treated with Toxaphene co-treated with Chlordan] results in increased expression of POLR3A mRNA (PMID 37528559)
- [Aroclors co-treated with Hydrocarbons, Chlorinated co-treated with Hexachlorocyclohexane co-treated with Toxaphene co-treated with Chlordan] results in increased expression of POLR3B mRNA (PMID 37528559)
- [Aroclors co-treated with Hydrocarbons, Chlorinated co-treated with Hexachlorocyclohexane co-treated with Toxaphene co-treated with Chlordan] results in increased expression of POLR3C mRNA (PMID 37528559)
- [Aroclors co-treated with Hydrocarbons, Chlorinated co-treated with Hexachlorocyclohexane co-treated with Toxaphene co-treated with Chlordan] results in increased expression of PPARG mRNA (PMID 37528559)
- [Aroclors co-treated with Hydrocarbons, Chlorinated co-treated with Hexachlorocyclohexane co-treated with Toxaphene co-treated with Chlordan] results in decreased expression of PPAT mRNA (PMID 37528559)
- [Aroclors co-treated with Hydrocarbons, Chlorinated co-treated with Hexachlorocyclohexane co-treated with Toxaphene co-treated with Chlordan] results in increased expression of PPP5C mRNA (PMID 37528559)
- [Aroclors co-treated with Hydrocarbons, Chlorinated co-treated with Hexachlorocyclohexane co-treated with Toxaphene co-treated with Chlordan] results in increased expression of PRKCSH mRNA (PMID 37528559)
- [Aroclors co-treated with Hydrocarbons, Chlorinated co-treated with Hexachlorocyclohexane co-treated with Toxaphene co-treated with Chlordan] results in increased expression of PRMT5 mRNA (PMID 37528559)
- [Aroclors co-treated with Hydrocarbons, Chlorinated co-treated with Hexachlorocyclohexane co-treated with Toxaphene co-treated with Chlordan] results in increased expression of PRMT7 mRNA (PMID 37528559)
- [Aroclors co-treated with Hydrocarbons, Chlorinated co-treated with Hexachlorocyclohexane co-treated with Toxaphene co-treated with Chlordan] results in increased expression of PRPF19 mRNA (PMID 37528559)
- [Aroclors co-treated with Hydrocarbons, Chlorinated co-treated with Hexachlorocyclohexane co-treated with Toxaphene co-treated with Chlordan] results in increased expression of PRPS1B mRNA (PMID 37528559)
- [Aroclors co-treated with Hydrocarbons, Chlorinated co-treated with Hexachlorocyclohexane co-treated with Toxaphene co-treated with Chlordan] results in increased expression of PSAP mRNA (PMID 37528559)
- [Aroclors co-treated with Hydrocarbons, Chlorinated co-treated with Hexachlorocyclohexane co-treated with Toxaphene co-treated with Chlordan] results in decreased expression of PSD2 mRNA (PMID 37528559)
- [Aroclors co-treated with Hydrocarbons, Chlorinated co-treated with Hexachlorocyclohexane co-treated with Toxaphene co-treated with Chlordan] results in increased expression of PSMC4 mRNA (PMID 37528559)
- [Aroclors co-treated with Hydrocarbons, Chlorinated co-treated with Hexachlorocyclohexane co-treated with Toxaphene co-treated with Chlordan] results in increased expression of PSMD12 mRNA (PMID 37528559)
- [Aroclors co-treated with Hydrocarbons, Chlorinated co-treated with Hexachlorocyclohexane co-treated with Toxaphene co-treated with Chlordan] results in increased expression of PTPA mRNA (PMID 37528559)
- [Aroclors co-treated with Hydrocarbons, Chlorinated co-treated with Hexachlorocyclohexane co-treated with Toxaphene co-treated with Chlordan] results in decreased expression of PTPN21 mRNA (PMID 37528559)
- [Aroclors co-treated with Hydrocarbons, Chlorinated co-treated with Hexachlorocyclohexane co-treated with Toxaphene co-treated with Chlordan] results in increased expression of QARS1 mRNA (PMID 37528559)
